1-nitropyrene
Rattus norvegicus, Comparative Toxicogenomics Database, MeSH C032668

1-nitropyrene affects the expression of mRNA:
- Hras, Tp53 (PMID 11201684)

Interactions in context:
- 1-nitropyrene inhibits the reaction [Tetrachlorodibenzodioxin results in increased activity of CYP1A1 protein] (PMID 18493746)
- 1-nitropyrene inhibits the reaction [Tetrachlorodibenzodioxin results in increased activity of CYP1A2 protein] (PMID 18493746)
